Compound: Strobamine
KEGG compound C10867
Also called: Cyclohepta(6)pyran-5,8-imin-4(5H)-one, 2,3,6,7,8,9-hexahydro-10-methyl-2-phenyl-,(2alpha,5beta,8beta)-(+)-

## Properties
Formula: C17H19NO2
Exact mass: 269.1416
Mol weight: 269.34

## Classification
Phytochemical compounds > Alkaloids > Alkaloids derived from ornithine > Tropane alkaloids

## Cross-references
CAS: 75656-91-6
PubChem: 13050
ChEBI: 9291
KNApSAcK: C00002303
J-GLOBAL: J2.781.927C
